IFNAR2 (interferon (alpha, beta and omega) receptor 2)
Signalling relations curated in SPIKE. Organism: Homo sapiens.

Member of: IFNAR1/2 (family); IFNR - Type I (complex)
Interacts with: JAK1 (IP) [PMID 16710296]; USP18 (IP) [PMID 16710296]; IRF9 (IP) [PMID 17923090]; PAG1 (IP) [PMID 17923090]; RACK1 (IP) [PMID 11046044, 16189514]